MNXR203424: reaction in the MetaNetX namespace

Reaction: 18-methylnonadecan-1-ol + 2 NADP(+) + CoA = 2 H(+) + 2 NADPH + 18-methylnonadecanoyl-CoA
Mass and charge balanced.
Compounds:
- 18-methylnonadecan-1-ol (MNXM150267; chebi:84914), C20H42O, charge 0, SMILES CC(C)CCCCCCCCCCCCCCCCCO
- NADP(+) (MNXM5; chebi:58349), C21H25N7O17P3, charge -3, SMILES NC(=O)C1=CC=C[N+]([C@@H]2O[C@H](COP(=O)([O-])OP(=O)([O-])OC[C@H]3O[C@@H](N4C=NC5=C4N=CN=C5N)[C@H](OP(=O)([O-])[O-])[C@@H]3O)[C@@H](O)[C@H]2O)=C1
- CoA (MNXM727276; chebi:57287), C21H32N7O16P3S, charge -4, SMILES CC(C)(COP(=O)([O-])OP(=O)([O-])OC[C@H]1O[C@@H](N2C=NC3=C2N=CN=C3N)[C@H](O)[C@@H]1OP(=O)([O-])[O-])[C@@H](O)C(=O)NCCC(=O)NCCS
- H(+) (MNXM1; mnx:PROTON), H, charge 1, SMILES [H+]
- NADPH (MNXM738702; chebi:57783), C21H26N7O17P3, charge -4, SMILES NC(=O)C1=CN([C@@H]2O[C@H](COP(=O)([O-])OP(=O)([O-])OC[C@H]3O[C@@H](N4C=NC5=C4N=CN=C5N)[C@H](OP(=O)([O-])[O-])[C@@H]3O)[C@@H](O)[C@H]2O)C=CC1
- 18-methylnonadecanoyl-CoA (MNXM794485; chebi:231999), C41H70N7O17P3S, charge -4, SMILES CC(C)CCCCCCCCCCCCCCCCC(=O)SCCNC(=O)CCNC(=O)[C@H](O)C(C)(C)COP(=O)([O-])OP(=O)([O-])OC[C@H]1O[C@@H](N2C=NC3=C2N=CN=C3N)[C@H](O)[C@@H]1OP(=O)([O-])[O-]

The same reaction in each source database:
- Rhea 81767: 18-methylnonadecanoyl-CoA + 2 NADPH + 2 H(+) = 18-methylnonadecan-1-ol + 2 NADP(+) + CoA
